KCNS1
Organism: Homo sapiens
Identifier: Q96KK3
Protein name: Delayed-rectifier potassium channel regulatory subunit KCNS1

Regulation collected from pathway and interaction resources:
- FOXP3 (Forkhead box protein P3) regulates transcription of KCNS1 [HTRIdb; PMID 20554955]

Intercellular roles and location: cell surface, intracellular, ion channel, peripheral, plasma membrane, receptor, transmembrane, transporter